Organism: Clostridium kluyveri (strain NBRC 12016)

Sub-pathway: L-valine from pyruvate
Step 3 of 4: Dihydroxy-acid dehydratase, gene ilvD (CKR_1573), UniProt B9E299, EC 4.2.1.9
  (2R)-2,3-dihydroxy-3-methylbutanoate => 3-methyl-2-oxobutanoate + H2O [RHEA:24809]
  (2R,3R)-2,3-dihydroxy-3-methylpentanoate => (S)-3-methyl-2-oxopentanoate + H2O [RHEA:27694]
  Cofactors: [2Fe-2S] cluster, Mg(2+)
  Function: Functions in the biosynthesis of branched-chain amino acids. Catalyzes the dehydration of (2R,3R)-2,3-dihydroxy-3-methylpentanoate (2,3-dihydroxy-3-methylvalerate) into 2-oxo-3-methylpentanoate (2-oxo-3-methylvalerate) and of (2R)-2,3-dihydroxy-3-methylbutanoate (2,3-dihydroxyisovalerate) into 2-oxo-3-methylbutanoate (2-oxoisovalerate), the penultimate precursor to L-isoleucine and L-valine, respectively.
  Evidence for the pathway: by sequence model

Pathway: L-valine biosynthesis (amino-acid biosynthesis) in Clostridium kluyveri (strain NBRC 12016).
